SPERMINE DEGRADATION in Cricetulus griseus
Subsystem of iCHOv1, a genome-scale metabolic model of Cricetulus griseus. It holds 1 reaction and 1 gene.

1. Spermine oxidase (SMOX)
   H2O + O2 + Spermine => Beta-Aminopropion aldehyde + Hydrogen peroxide + Spermidine  (cytosol)
   Genes: Smox
   MetaNetX MNXR104448